Mycoplasma genitalium G37: enzymatic reactions outside pathways, no EC number (part 1 of 4)

Source: MgenCyc

Reactions (part 1 of 4):
- ATP [c] + water [c] => ADP [c] + hydrogen ion [c] + phosphate [c] (ATPHs_DNAReplication_Helicase)
   enzyme: DNA unwinding, encoded by replicative DNA helicase (MG_094); located in c
- 2 ATP [c] + 2 water [c] => 2 ADP [c] + 2 hydrogen ion [c] + 2 phosphate [c] (ATPHs_DNASupercoiling_gyrase)
   enzyme: Negative supercoiling (gyrase), encoded by DNA gyrase, B subunit (MG_003) + DNA gyrase, A subunit (MG_004); located in c
- Positive supercoiling (topoisomerase I) (ATPHs_DNASupercoiling_topoisomeraseI)
   enzyme: Positive supercoiling (topoisomerase I), encoded by DNA topoisomerase I (MG_122); located in c
- 2 ATP [c] + 2 water [c] => 2 ADP [c] + 2 hydrogen ion [c] + 2 phosphate [c] (ATPHs_DNASupercoiling_topoisomeraseIV)
   enzyme: Negative supercoiling (topoisomerase I), encoded by DNA topoisomerase IV, B subunit (MG_203) + DNA topoisomerase IV, A subunit (MG_204); located in c
- GTP [c] + water [c] => GDP [c] + hydrogen ion [c] + phosphate [c] (ATPHs_ProteinTranslocation_SRP)
   enzyme: Protein translocation (SRP), encoded by scRNA, signal recognition particle 4.5S RNA, MCS1 (MG_0001) + signal recognition particle protein (MG_048); located in c
- N-Formyl-L-methionyl-L-methionine [c] + water [c] => Formate [c] + hydrogen ion [c] + L-methionyl-L-methionine [c] (Deformylation)
   enzyme: Deformylation, encoded by peptide deformylase (MG_106); located in c
- 2-Deoxy-D-ribose 5-phosphate dimer [c] + water [c] => 2 2-Deoxy-D-ribose 5-phosphate [c] + hydrogen ion [c] (deoxyribosephosphodiesterase)
   enzyme: 5'-deoxyribophosphodiesterase; exonuclease, encoded by apurinic endonuclease (MG_235); located in c
- 2 ATP [c] => Cyclic-di-adenylate [c] + 2 diphosphate [c] (diadenylate_cyclase)
   enzyme: diadenylate cyclase, encoded by putative DNA integrity scanning protein (MG_105); located in c
- AMP [c] + ATP [c] => Ap-Ap [c] + diphosphate [c] (DNAPrimerPolymerization_ATP)
   enzyme: DNA primer polymerization (ATP), encoded by DNA primase (MG_250); located in c
- CMP [c] + CTP [c] => Cp-Cp [c] + diphosphate [c] (DNAPrimerPolymerization_CTP)
   enzyme: DNA primer polymerization (CTP), encoded by DNA primase (MG_250); located in c
- GMP [c] + GTP [c] => Gp-Gp [c] + diphosphate [c] (DNAPrimerPolymerization_GTP)
   enzyme: DNA primer polymerization (GTP), encoded by DNA primase (MG_250); located in c
- UMP [c] + UTP [c] => diphosphate [c] + Up-Up [c] (DNAPrimerPolymerization_UTP)
   enzyme: DNA primer polymerization (UTP), encoded by DNA primase (MG_250); located in c
- dAp-dAp [c] + water [c] => 2 dAMP [c] + hydrogen ion [c] (DNAProcessiveCleavage_dAMP)
   enzyme: DNA cleavage (dAMP), encoded by phosphoesterase (MG_190); located in c
- dCp-dCp [c] + water [c] => 2 dCMP [c] + hydrogen ion [c] (DNAProcessiveCleavage_dCMP)
   enzyme: DNA cleavage (dCMP), encoded by phosphoesterase (MG_190); located in c
- dGp-dGp [c] + water [c] => 2 dGMP [c] + hydrogen ion [c] (DNAProcessiveCleavage_dGMP)
   enzyme: DNA cleavage (dGMP), encoded by phosphoesterase (MG_190); located in c
- dTp-dTp [c] + water [c] => 2 dTMP [c] + hydrogen ion [c] (DNAProcessiveCleavage_dTMP)
   enzyme: DNA cleavage (dTMP), encoded by phosphoesterase (MG_190); located in c
- adenine [c] + S-Adenosyl-L-methionine [c] => S-Adenosyl-L-homocysteine [c] + hydrogen ion [c] + 6-methyladenine [c] (DNA_RM_EcoD_Methylation)
   enzyme: EcoD DNA restriction/modification, DNA base methylation (adenine ==> 6-methyladenine; S-Adenosyl-L-methionine), encoded by type I restriction modification DNA specificity domain protein (MG_438); located in c
- ATP [c] + 2 2-Deoxy-D-ribose 5-phosphate dimer [c] + 3 water [c] => ADP [c] + 4 2-Deoxy-D-ribose 5-phosphate [c] + 3 hydrogen ion [c] + phosphate [c] (DNA_RM_EcoD_Restriction)
   enzyme: EcoD DNA restriction/modification, DNA restriction, encoded by type I restriction modification DNA specificity domain protein (MG_438); located in c
- Ceramide (d18:1/16:0) [m] + UDP-galactose [c] => galactosyl-?-Ceramide (d18:1/16:0) [m] + hydrogen ion [c] + UDP [c] (glycosyltransferase_Ceramide16_GalCer16)
   enzyme: glycosyltransferase (Ceramide (d18:1/16:0) ==> galactosyl-?-Ceramide (d18:1/16:0)), encoded by glycosyl transferase, group 2 family protein (MG_517); located in c
- Ceramide (d18:1/16:0) [m] + UDP-glucose [c] => glucosyl-?-Ceramide (d18:1/16:0) [m] + hydrogen ion [c] + UDP [c] (glycosyltransferase_Ceramide16_GlcCer16)
   enzyme: glycosyltransferase (Ceramide (d18:1/16:0) ==> glucosyl-?-Ceramide (d18:1/16:0)), encoded by glycosyl transferase, group 2 family protein (MG_517); located in c
- Diacylglycerol (n-16:0) [m] + UDP-galactose [c] => galactosyl-?-diacylglycerol(16:0/16:1(9Z)) [m] + hydrogen ion [c] + UDP [c] (glycosyltransferase_DAG160_GalDAG160)
   enzyme: glycosyltransferase (Diacylglycerol (n-16:0) ==> galactosyl-?-diacylglycerol(16:0/16:1(9Z))), encoded by glycosyl transferase, group 2 family protein (MG_517); located in c
- Diacylglycerol (n-16:0) [m] + UDP-glucose [c] => glucosyl-?-diacylglycerol(16:0/16:1(9Z)) [m] + hydrogen ion [c] + UDP [c] (glycosyltransferase_DAG160_GlcDAG160)
   enzyme: glycosyltransferase (Diacylglycerol (n-16:0) ==> glucosyl-?-diacylglycerol(16:0/16:1(9Z))), encoded by glycosyl transferase, group 2 family protein (MG_517); located in c
- Diacylglycerol (n-16:1) [m] + UDP-galactose [c] => galactosyl-?-diacylglycerol(16:1(9Z)/16:1(9Z)) [m] + hydrogen ion [c] + UDP [c] (glycosyltransferase_DAG161_GalDAG161)
   enzyme: glycosyltransferase (Diacylglycerol (n-16:1) ==> galactosyl-?-diacylglycerol(16:1(9Z)/16:1(9Z))), encoded by glycosyl transferase, group 2 family protein (MG_517); located in c
- Diacylglycerol (n-16:1) [m] + UDP-glucose [c] => glucosyl-?-diacylglycerol(16:1(9Z)/16:1(9Z)) [m] + hydrogen ion [c] + UDP [c] (glycosyltransferase_DAG161_GlcDAG161)
   enzyme: glycosyltransferase (Diacylglycerol (n-16:1) ==> glucosyl-?-diacylglycerol(16:1(9Z)/16:1(9Z))), encoded by glycosyl transferase, group 2 family protein (MG_517); located in c
- Diacylglycerol (n-18:1) [m] + UDP-galactose [c] => galactosyl-?-diacylglycerol(18:1(11Z)/18:1(11Z)) [m] + hydrogen ion [c] + UDP [c] (glycosyltransferase_DAG181_GalDAG181)
   enzyme: glycosyltransferase (Diacylglycerol (n-18:1) ==> galactosyl-?-diacylglycerol(18:1(11Z)/18:1(11Z))), encoded by glycosyl transferase, group 2 family protein (MG_517); located in c
- Diacylglycerol (n-18:1) [m] + UDP-glucose [c] => glucosyl-?-diacylglycerol(18:1(11Z)/18:1(11Z)) [m] + hydrogen ion [c] + UDP [c] (glycosyltransferase_DAG181_GlcDAG181)
   enzyme: glycosyltransferase (Diacylglycerol (n-18:1) ==> glucosyl-?-diacylglycerol(18:1(11Z)/18:1(11Z))), encoded by glycosyl transferase, group 2 family protein (MG_517); located in c
- galactosyl-?-Ceramide (d18:1/16:0) [m] + UDP-galactose [c] => galactosyl-?1-4-galactosyl-?-Ceramide (d18:1/16:0) [m] + hydrogen ion [c] + UDP [c] (glycosyltransferase_GalCer16_GalGalCer16)
   enzyme: glycosyltransferase (galactosyl-?-Ceramide (d18:1/16:0) ==> galactosyl-?1-4-galactosyl-?-Ceramide (d18:1/16:0)), encoded by glycosyl transferase, group 2 family protein (MG_517); located in c
- galactosyl-?-Ceramide (d18:1/16:0) [m] + UDP-glucose [c] => glucosyl-?1-4-galactosyl-?-Ceramide (d18:1/16:0) [m] + hydrogen ion [c] + UDP [c] (glycosyltransferase_GalCer16_GlcGalCer16)
   enzyme: glycosyltransferase (galactosyl-?-Ceramide (d18:1/16:0) ==> glucosyl-?1-4-galactosyl-?-Ceramide (d18:1/16:0)), encoded by glycosyl transferase, group 2 family protein (MG_517); located in c
- galactosyl-?-diacylglycerol(16:0/16:1(9Z)) [m] + UDP-galactose [c] => galactosyl-?1-4-galactosyl-?-diacylglycerol(16:0/16:1(9Z)) [m] + hydrogen ion [c] + UDP [c] (glycosyltransferase_GalDAG160_GalGalDAG160)
   enzyme: glycosyltransferase (galactosyl-?-diacylglycerol(16:0/16:1(9Z)) ==> galactosyl-?1-4-galactosyl-?-diacylglycerol(16:0/16:1(9Z))), encoded by glycosyl transferase, group 2 family protein (MG_517); located in c
- galactosyl-?-diacylglycerol(16:0/16:1(9Z)) [m] + UDP-glucose [c] => glucosyl-?1-4-galactosyl-?-diacylglycerol(16:0/16:1(9Z)) [m] + hydrogen ion [c] + UDP [c] (glycosyltransferase_GalDAG160_GlcGalDAG160)
   enzyme: glycosyltransferase (galactosyl-?-diacylglycerol(16:0/16:1(9Z)) ==> glucosyl-?1-4-galactosyl-?-diacylglycerol(16:0/16:1(9Z))), encoded by glycosyl transferase, group 2 family protein (MG_517); located in c
- galactosyl-?-diacylglycerol(16:1(9Z)/16:1(9Z)) [m] + UDP-galactose [c] => galactosyl-?1-4-galactosyl-?-diacylglycerol(16:1(9Z)/16:1(9Z)) [m] + hydrogen ion [c] + UDP [c] (glycosyltransferase_GalDAG161_GalGalDAG161)
   enzyme: glycosyltransferase (galactosyl-?-diacylglycerol(16:1(9Z)/16:1(9Z)) ==> galactosyl-?1-4-galactosyl-?-diacylglycerol(16:1(9Z)/16:1(9Z))), encoded by glycosyl transferase, group 2 family protein (MG_517); located in c
- galactosyl-?-diacylglycerol(16:1(9Z)/16:1(9Z)) [m] + UDP-glucose [c] => glucosyl-?1-4-galactosyl-?-diacylglycerol(16:1(9Z)/16:1(9Z)) [m] + hydrogen ion [c] + UDP [c] (glycosyltransferase_GalDAG161_GlcGalDAG161)
   enzyme: glycosyltransferase (galactosyl-?-diacylglycerol(16:1(9Z)/16:1(9Z)) ==> glucosyl-?1-4-galactosyl-?-diacylglycerol(16:1(9Z)/16:1(9Z))), encoded by glycosyl transferase, group 2 family protein (MG_517); located in c
- galactosyl-?-diacylglycerol(18:1(11Z)/18:1(11Z)) [m] + UDP-galactose [c] => galactosyl-?1-4-galactosyl-?-diacylglycerol(18:1(11Z)/18:1(11Z)) [m] + hydrogen ion [c] + UDP [c] (glycosyltransferase_GalDAG181_GalGalDAG181)
   enzyme: glycosyltransferase (galactosyl-?-diacylglycerol(18:1(11Z)/18:1(11Z)) ==> galactosyl-?1-4-galactosyl-?-diacylglycerol(18:1(11Z)/18:1(11Z))), encoded by glycosyl transferase, group 2 family protein (MG_517); located in c
- galactosyl-?-diacylglycerol(18:1(11Z)/18:1(11Z)) [m] + UDP-glucose [c] => glucosyl-?1-4-galactosyl-?-diacylglycerol(18:1(11Z)/18:1(11Z)) [m] + hydrogen ion [c] + UDP [c] (glycosyltransferase_GalDAG181_GlcGalDAG181)
   enzyme: glycosyltransferase (galactosyl-?-diacylglycerol(18:1(11Z)/18:1(11Z)) ==> glucosyl-?1-4-galactosyl-?-diacylglycerol(18:1(11Z)/18:1(11Z))), encoded by glycosyl transferase, group 2 family protein (MG_517); located in c
- galactosyl-?1-4-galactosyl-?-diacylglycerol(16:0/16:1(9Z)) [m] + UDP-galactose [c] => galactosyl-?1-4-galactosyl-?1-4-galactosyl-?-diacylglycerol(16:0/16:1(9Z)) [m] + hydrogen ion [c] + UDP [c] (glycosyltransferase_GalGalDAG160_GalGalGalDAG160)
   enzyme: glycosyltransferase (galactosyl-?1-4-galactosyl-?-diacylglycerol(16:0/16:1(9Z)) ==> galactosyl-?1-4-galactosyl-?1-4-galactosyl-?-diacylglycerol(16:0/16:1(9Z))), encoded by glycosyl transferase, group 2 family protein (MG_517); located in c
- galactosyl-?1-4-galactosyl-?-diacylglycerol(16:0/16:1(9Z)) [m] + UDP-glucose [c] => glucosyl-?1-4-galactosyl-?1-4-galactosyl-?-diacylglycerol(16:0/16:1(9Z)) [m] + hydrogen ion [c] + UDP [c] (glycosyltransferase_GalGalDAG160_GlcGalGalDAG160)
   enzyme: glycosyltransferase (galactosyl-?1-4-galactosyl-?-diacylglycerol(16:0/16:1(9Z)) ==> glucosyl-?1-4-galactosyl-?1-4-galactosyl-?-diacylglycerol(16:0/16:1(9Z))), encoded by glycosyl transferase, group 2 family protein (MG_517); located in c
- galactosyl-?1-4-galactosyl-?-diacylglycerol(16:1(9Z)/16:1(9Z)) [m] + UDP-galactose [c] => galactosyl-?1-4-galactosyl-?1-4-galactosyl-?-diacylglycerol(16:1(9Z)/16:1(9Z)) [m] + hydrogen ion [c] + UDP [c] (glycosyltransferase_GalGalDAG161_GalGalGalDAG161)
   enzyme: glycosyltransferase (galactosyl-?1-4-galactosyl-?-diacylglycerol(16:1(9Z)/16:1(9Z)) ==> galactosyl-?1-4-galactosyl-?1-4-galactosyl-?-diacylglycerol(16:1(9Z)/16:1(9Z))), encoded by glycosyl transferase, group 2 family protein (MG_517); located in c
- galactosyl-?1-4-galactosyl-?-diacylglycerol(16:1(9Z)/16:1(9Z)) [m] + UDP-glucose [c] => glucosyl-?1-4-galactosyl-?1-4-galactosyl-?-diacylglycerol(16:1(9Z)/16:1(9Z)) [m] + hydrogen ion [c] + UDP [c] (glycosyltransferase_GalGalDAG161_GlcGalGalDAG161)
   enzyme: glycosyltransferase (galactosyl-?1-4-galactosyl-?-diacylglycerol(16:1(9Z)/16:1(9Z)) ==> glucosyl-?1-4-galactosyl-?1-4-galactosyl-?-diacylglycerol(16:1(9Z)/16:1(9Z))), encoded by glycosyl transferase, group 2 family protein (MG_517); located in c
- galactosyl-?1-4-galactosyl-?-diacylglycerol(18:1(11Z)/18:1(11Z)) [m] + UDP-galactose [c] => galactosyl-?1-4-galactosyl-?1-4-galactosyl-?-diacylglycerol(18:1(11Z)/18:1(11Z)) [m] + hydrogen ion [c] + UDP [c] (glycosyltransferase_GalGalDAG181_GalGalGalDAG181)
   enzyme: glycosyltransferase (galactosyl-?1-4-galactosyl-?-diacylglycerol(18:1(11Z)/18:1(11Z)) ==> galactosyl-?1-4-galactosyl-?1-4-galactosyl-?-diacylglycerol(18:1(11Z)/18:1(11Z))), encoded by glycosyl transferase, group 2 family protein (MG_517); located in c
- galactosyl-?1-4-galactosyl-?-diacylglycerol(18:1(11Z)/18:1(11Z)) [m] + UDP-glucose [c] => glucosyl-?1-4-galactosyl-?1-4-galactosyl-?-diacylglycerol(18:1(11Z)/18:1(11Z)) [m] + hydrogen ion [c] + UDP [c] (glycosyltransferase_GalGalDAG181_GlcGalGalDAG181)
   enzyme: glycosyltransferase (galactosyl-?1-4-galactosyl-?-diacylglycerol(18:1(11Z)/18:1(11Z)) ==> glucosyl-?1-4-galactosyl-?1-4-galactosyl-?-diacylglycerol(18:1(11Z)/18:1(11Z))), encoded by glycosyl transferase, group 2 family protein (MG_517); located in c
- galactosyl-?1-4-glucosyl-?-Ceramide (d18:1/16:0) [m] + UDP-galactose [c] => galactosyl-?1-4-galactosyl-?1-4-glucosyl-?-Ceramide (d18:1/16:0) [m] + hydrogen ion [c] + UDP [c] (glycosyltransferase_GalGlcCer16_GalGalGlcCer16)
   enzyme: glycosyltransferase (galactosyl-?1-4-glucosyl-?-Ceramide (d18:1/16:0) ==> galactosyl-?1-4-galactosyl-?1-4-glucosyl-?-Ceramide (d18:1/16:0)), encoded by glycosyl transferase, group 2 family protein (MG_517); located in c
- galactosyl-?1-4-glucosyl-?-diacylglycerol(16:0/16:1(9Z)) [m] + UDP-galactose [c] => galactosyl-?1-4-galactosyl-?1-4-glucosyl-?-diacylglycerol(16:0/16:1(9Z)) [m] + hydrogen ion [c] + UDP [c] (glycosyltransferase_GalGlcDAG160_GalGalGlcDAG160)
   enzyme: glycosyltransferase (galactosyl-?1-4-glucosyl-?-diacylglycerol(16:0/16:1(9Z)) ==> galactosyl-?1-4-galactosyl-?1-4-glucosyl-?-diacylglycerol(16:0/16:1(9Z))), encoded by glycosyl transferase, group 2 family protein (MG_517); located in c
- galactosyl-?1-4-glucosyl-?-diacylglycerol(16:0/16:1(9Z)) [m] + UDP-glucose [c] => glucosyl-?1-4-galactosyl-?1-4-glucosyl-?-diacylglycerol(16:0/16:1(9Z)) [m] + hydrogen ion [c] + UDP [c] (glycosyltransferase_GalGlcDAG160_GlcGalGlcDAG160)
   enzyme: glycosyltransferase (galactosyl-?1-4-glucosyl-?-diacylglycerol(16:0/16:1(9Z)) ==> glucosyl-?1-4-galactosyl-?1-4-glucosyl-?-diacylglycerol(16:0/16:1(9Z))), encoded by glycosyl transferase, group 2 family protein (MG_517); located in c
- galactosyl-?1-4-glucosyl-?-diacylglycerol(16:1(9Z)/16:1(9Z)) [m] + UDP-galactose [c] => galactosyl-?1-4-galactosyl-?1-4-glucosyl-?-diacylglycerol(16:1(9Z)/16:1(9Z)) [m] + hydrogen ion [c] + UDP [c] (glycosyltransferase_GalGlcDAG161_GalGalGlcDAG161)
   enzyme: glycosyltransferase (galactosyl-?1-4-glucosyl-?-diacylglycerol(16:1(9Z)/16:1(9Z)) ==> galactosyl-?1-4-galactosyl-?1-4-glucosyl-?-diacylglycerol(16:1(9Z)/16:1(9Z))), encoded by glycosyl transferase, group 2 family protein (MG_517); located in c
- galactosyl-?1-4-glucosyl-?-diacylglycerol(16:1(9Z)/16:1(9Z)) [m] + UDP-glucose [c] => glucosyl-?1-4-galactosyl-?1-4-glucosyl-?-diacylglycerol(16:1(9Z)/16:1(9Z)) [m] + hydrogen ion [c] + UDP [c] (glycosyltransferase_GalGlcDAG161_GlcGalGlcDAG161)
   enzyme: glycosyltransferase (galactosyl-?1-4-glucosyl-?-diacylglycerol(16:1(9Z)/16:1(9Z)) ==> glucosyl-?1-4-galactosyl-?1-4-glucosyl-?-diacylglycerol(16:1(9Z)/16:1(9Z))), encoded by glycosyl transferase, group 2 family protein (MG_517); located in c
- galactosyl-?1-4-glucosyl-?-diacylglycerol(18:1(11Z)/18:1(11Z)) [m] + UDP-galactose [c] => galactosyl-?1-4-galactosyl-?1-4-glucosyl-?-diacylglycerol(18:1(11Z)/18:1(11Z)) [m] + hydrogen ion [c] + UDP [c] (glycosyltransferase_GalGlcDAG181_GalGalGlcDAG181)
   enzyme: glycosyltransferase (galactosyl-?1-4-glucosyl-?-diacylglycerol(18:1(11Z)/18:1(11Z)) ==> galactosyl-?1-4-galactosyl-?1-4-glucosyl-?-diacylglycerol(18:1(11Z)/18:1(11Z))), encoded by glycosyl transferase, group 2 family protein (MG_517); located in c
- galactosyl-?1-4-glucosyl-?-diacylglycerol(18:1(11Z)/18:1(11Z)) [m] + UDP-glucose [c] => glucosyl-?1-4-galactosyl-?1-4-glucosyl-?-diacylglycerol(18:1(11Z)/18:1(11Z)) [m] + hydrogen ion [c] + UDP [c] (glycosyltransferase_GalGlcDAG181_GlcGalGlcDAG181)
   enzyme: glycosyltransferase (galactosyl-?1-4-glucosyl-?-diacylglycerol(18:1(11Z)/18:1(11Z)) ==> glucosyl-?1-4-galactosyl-?1-4-glucosyl-?-diacylglycerol(18:1(11Z)/18:1(11Z))), encoded by glycosyl transferase, group 2 family protein (MG_517); located in c
- glucosyl-?-Ceramide (d18:1/16:0) [m] + UDP-galactose [c] => galactosyl-?1-4-glucosyl-?-Ceramide (d18:1/16:0) [m] + hydrogen ion [c] + UDP [c] (glycosyltransferase_GlcCer16_GalGlcCer16)
   enzyme: glycosyltransferase (glucosyl-?-Ceramide (d18:1/16:0) ==> galactosyl-?1-4-glucosyl-?-Ceramide (d18:1/16:0)), encoded by glycosyl transferase, group 2 family protein (MG_517); located in c
- glucosyl-?-diacylglycerol(16:0/16:1(9Z)) [m] + UDP-galactose [c] => galactosyl-?1-4-glucosyl-?-diacylglycerol(16:0/16:1(9Z)) [m] + hydrogen ion [c] + UDP [c] (glycosyltransferase_GlcDAG160_GalGlcDAG160)
   enzyme: glycosyltransferase (glucosyl-?-diacylglycerol(16:0/16:1(9Z)) ==> galactosyl-?1-4-glucosyl-?-diacylglycerol(16:0/16:1(9Z))), encoded by glycosyl transferase, group 2 family protein (MG_517); located in c
- glucosyl-?-diacylglycerol(16:0/16:1(9Z)) [m] + UDP-glucose [c] => glucosyl-?1-4-glucosyl-?-diacylglycerol(16:0/16:1(9Z)) [m] + hydrogen ion [c] + UDP [c] (glycosyltransferase_GlcDAG160_GlcGlcDAG160)
   enzyme: glycosyltransferase (glucosyl-?-diacylglycerol(16:0/16:1(9Z)) ==> glucosyl-?1-4-glucosyl-?-diacylglycerol(16:0/16:1(9Z))), encoded by glycosyl transferase, group 2 family protein (MG_517); located in c
- glucosyl-?-diacylglycerol(16:1(9Z)/16:1(9Z)) [m] + UDP-galactose [c] => galactosyl-?1-4-glucosyl-?-diacylglycerol(16:1(9Z)/16:1(9Z)) [m] + hydrogen ion [c] + UDP [c] (glycosyltransferase_GlcDAG161_GalGlcDAG161)
   enzyme: glycosyltransferase (glucosyl-?-diacylglycerol(16:1(9Z)/16:1(9Z)) ==> galactosyl-?1-4-glucosyl-?-diacylglycerol(16:1(9Z)/16:1(9Z))), encoded by glycosyl transferase, group 2 family protein (MG_517); located in c
- glucosyl-?-diacylglycerol(16:1(9Z)/16:1(9Z)) [m] + UDP-glucose [c] => glucosyl-?1-4-glucosyl-?-diacylglycerol(16:1(9Z)/16:1(9Z)) [m] + hydrogen ion [c] + UDP [c] (glycosyltransferase_GlcDAG161_GlcGlcDAG161)
   enzyme: glycosyltransferase (glucosyl-?-diacylglycerol(16:1(9Z)/16:1(9Z)) ==> glucosyl-?1-4-glucosyl-?-diacylglycerol(16:1(9Z)/16:1(9Z))), encoded by glycosyl transferase, group 2 family protein (MG_517); located in c
- glucosyl-?-diacylglycerol(18:1(11Z)/18:1(11Z)) [m] + UDP-galactose [c] => galactosyl-?1-4-glucosyl-?-diacylglycerol(18:1(11Z)/18:1(11Z)) [m] + hydrogen ion [c] + UDP [c] (glycosyltransferase_GlcDAG181_GalGlcDAG181)
   enzyme: glycosyltransferase (glucosyl-?-diacylglycerol(18:1(11Z)/18:1(11Z)) ==> galactosyl-?1-4-glucosyl-?-diacylglycerol(18:1(11Z)/18:1(11Z))), encoded by glycosyl transferase, group 2 family protein (MG_517); located in c
- glucosyl-?-diacylglycerol(18:1(11Z)/18:1(11Z)) [m] + UDP-glucose [c] => glucosyl-?1-4-glucosyl-?-diacylglycerol(18:1(11Z)/18:1(11Z)) [m] + hydrogen ion [c] + UDP [c] (glycosyltransferase_GlcDAG181_GlcGlcDAG181)
   enzyme: glycosyltransferase (glucosyl-?-diacylglycerol(18:1(11Z)/18:1(11Z)) ==> glucosyl-?1-4-glucosyl-?-diacylglycerol(18:1(11Z)/18:1(11Z))), encoded by glycosyl transferase, group 2 family protein (MG_517); located in c
- glucosyl-?1-4-glucosyl-?-diacylglycerol(16:0/16:1(9Z)) [m] + UDP-glucose [c] => glucosyl-?1-4-glucosyl-?1-4-glucosyl-?-diacylglycerol(16:0/16:1(9Z)) [m] + hydrogen ion [c] + UDP [c] (glycosyltransferase_GlcGlcDAG160_GlcGlcGlcDAG160)
   enzyme: glycosyltransferase (glucosyl-?1-4-glucosyl-?-diacylglycerol(16:0/16:1(9Z)) ==> glucosyl-?1-4-glucosyl-?1-4-glucosyl-?-diacylglycerol(16:0/16:1(9Z))), encoded by glycosyl transferase, group 2 family protein (MG_517); located in c
- glucosyl-?1-4-glucosyl-?-diacylglycerol(16:1(9Z)/16:1(9Z)) [m] + UDP-glucose [c] => glucosyl-?1-4-glucosyl-?1-4-glucosyl-?-diacylglycerol(16:1(9Z)/16:1(9Z)) [m] + hydrogen ion [c] + UDP [c] (glycosyltransferase_GlcGlcDAG161_GlcGlcGlcDAG161)
   enzyme: glycosyltransferase (glucosyl-?1-4-glucosyl-?-diacylglycerol(16:1(9Z)/16:1(9Z)) ==> glucosyl-?1-4-glucosyl-?1-4-glucosyl-?-diacylglycerol(16:1(9Z)/16:1(9Z))), encoded by glycosyl transferase, group 2 family protein (MG_517); located in c
- glucosyl-?1-4-glucosyl-?-diacylglycerol(18:1(11Z)/18:1(11Z)) [m] + UDP-glucose [c] => glucosyl-?1-4-glucosyl-?1-4-glucosyl-?-diacylglycerol(18:1(11Z)/18:1(11Z)) [m] + hydrogen ion [c] + UDP [c] (glycosyltransferase_GlcGlcDAG181_GlcGlcGlcDAG181)
   enzyme: glycosyltransferase (glucosyl-?1-4-glucosyl-?-diacylglycerol(18:1(11Z)/18:1(11Z)) ==> glucosyl-?1-4-glucosyl-?1-4-glucosyl-?-diacylglycerol(18:1(11Z)/18:1(11Z))), encoded by glycosyl transferase, group 2 family protein (MG_517); located in c
- water [c] + Phosphatidylglycerol (dihexadecanoyl, n-C16:0) [m] => Diacylglycerol (n-16:0) [m] + Glycerol 3-phosphate [c] + 2 hydrogen ion [c] (glycosyltransferase_PG160_DAG160)
   enzyme: glycosyltransferase (Phosphatidylglycerol (dihexadecanoyl, n-C16:0) ==> Diacylglycerol (n-16:0)), encoded by glycosyl transferase, group 2 family protein (MG_517); located in c
- water [c] + Phosphatidylglycerol (dihexadec-9-enoyl, n-C16:1) [m] => Diacylglycerol (n-16:1) [m] + Glycerol 3-phosphate [c] (glycosyltransferase_PG161_DAG161)
   enzyme: glycosyltransferase (Phosphatidylglycerol (dihexadec-9-enoyl, n-C16:1) ==> Diacylglycerol (n-16:1)), encoded by glycosyl transferase, group 2 family protein (MG_517); located in c
- water [c] + Phosphatidylglycerol (dioctadec-11-enoyl, n-C18:1) [m] => Diacylglycerol (n-18:1) [m] + Glycerol 3-phosphate [c] (glycosyltransferase_PG181_DAG181)
   enzyme: glycosyltransferase (Phosphatidylglycerol (dioctadec-11-enoyl, n-C18:1) ==> Diacylglycerol (n-18:1)), encoded by glycosyl transferase, group 2 family protein (MG_517); located in c
- GTP [c] + water [c] => GDP [c] + hydrogen ion [c] + phosphate [c] (GTPHs_ChromosomeSegregation_CobQ)
   enzyme: Chromosome segregation (MraZ), encoded by CobQ/CobB/MinD/ParA nucleotide binding domain (MG_470); located in c
- GTP [c] + water [c] => GDP [c] + hydrogen ion [c] + phosphate [c] (GTPHs_ChromosomeSegregation_Era)
   enzyme: Chromosome segregation (Era), encoded by GTPase1 Obg (MG_384); located in c
- GTP [c] + water [c] => GDP [c] + hydrogen ion [c] + phosphate [c] (GTPHs_ChromosomeSegregation_MraZ)
   enzyme: Chromosome segregation (CobQ), encoded by mraZ protein (MG_221); located in c
- GTP [c] + water [c] => GDP [c] + hydrogen ion [c] + phosphate [c] (GTPHs_ChromosomeSegregation_Obg)
   enzyme: Chromosome segregation (Obg), encoded by GTP-binding protein Era (MG_387); located in c
- GTP [c] + water [c] => GDP [c] + hydrogen ion [c] + phosphate [c] (GTPHs_RibosomeAssembly_EngA)
   enzyme: Ribosome assembly (EngA), encoded by GTP-binding protein engA (MG_329); located in c
- GTP [c] + water [c] => GDP [c] + hydrogen ion [c] + phosphate [c] (GTPHs_RibosomeAssembly_EngB)
   enzyme: Ribosome assembly (EngB), encoded by GTP-binding protein engB, putative (MG_335); located in c
- GTP [c] + water [c] => GDP [c] + hydrogen ion [c] + phosphate [c] (GTPHs_RibosomeAssembly_Era)
   enzyme: Ribosome assembly (Era), encoded by GTP-binding protein Era (MG_387); located in c
- GTP [c] + water [c] => GDP [c] + hydrogen ion [c] + phosphate [c] (GTPHs_RibosomeAssembly_Obg)
   enzyme: Ribosome assembly (Obg), encoded by GTPase1 Obg (MG_384); located in c
- GTP [c] + water [c] => GDP [c] + hydrogen ion [c] + phosphate [c] (GTPHs_RibosomeAssembly_RbfA)
   enzyme: Ribosome assembly (RbfA), encoded by ribosome-binding factor A (MG_143); located in c
- GTP [c] + water [c] => GDP [c] + hydrogen ion [c] + phosphate [c] (GTPHs_RibosomeAssembly_RbgA)
   enzyme: Ribosome assembly (RbgA), encoded by ribosomal biogenesis GTPase (MG_442); located in c
- dAp-dAp [c] + water [c] => 2 dAMP [c] + hydrogen ion [c] (HR_DNAResection_dAMP)
   enzyme: DNA resection (dAMP), encoded by polI-like 5'-3' exonuclease, putative (MG_262); located in c
- dCp-dCp [c] + water [c] => 2 dCMP [c] + hydrogen ion [c] (HR_DNAResection_dCMP)
   enzyme: DNA resection (dCMP), encoded by polI-like 5'-3' exonuclease, putative (MG_262); located in c
- dGp-dGp [c] + water [c] => 2 dGMP [c] + hydrogen ion [c] (HR_DNAResection_dGMP)
   enzyme: DNA resection (dGMP), encoded by polI-like 5'-3' exonuclease, putative (MG_262); located in c
- dTp-dTp [c] + water [c] => 2 dTMP [c] + hydrogen ion [c] (HR_DNAResection_dTMP)
   enzyme: DNA resection (dTMP), encoded by polI-like 5'-3' exonuclease, putative (MG_262); located in c
- ATP [c] + water [c] => ADP [c] + hydrogen ion [c] + phosphate [c] (HR_junctionMigration)
   enzyme: DNA recombination Holliday junction migration, encoded by Holliday junction DNA helicase (MG_358) + Holliday junction DNA helicase RuvB (MG_359); located in c
- 2 2-Deoxy-D-ribose 5-phosphate dimer [c] + 2 water [c] => 4 2-Deoxy-D-ribose 5-phosphate [c] + 2 hydrogen ion [c] (HR_junctionResolution)
   enzyme: DNA recombination Holliday junction resolution, encoded by Holliday junction endonuclease (MG_352); located in c
- ATP [c] + water [c] => ADP [c] + hydrogen ion [c] + phosphate [c] (HR_strandExchange)
   enzyme: DNA recombination strand exchange, encoded by recombination protein, strand exchange (MG_339); located in c
- 5-formyltetrahydrofolate [c] + glycine [c] + 2-thiouridine monophosphate [c] => 5-carboxymethylaminomethyl-2-thiouridine monophosphate [c] + water [c] + 5,6,7,8-Tetrahydrofolate [c] (MG501_MODIFICATION_003)
   enzyme: tRNA uridine 5-carboxymethylaminomethyl modification enzyme, encoded by tRNA modification GTPase TrmE (MG_008) + tRNA uridine 5-carboxymethylaminomethyl modification enzyme GidA (MG_379); cofactors: flavin adenine dinucleotide, oxidized; located in c
- 5-formyltetrahydrofolate [c] + glycine [c] + 2-thiouridine monophosphate [c] => 5-carboxymethylaminomethyl-2-thiouridine monophosphate [c] + water [c] + 5,6,7,8-Tetrahydrofolate [c] (MG502_MODIFICATION_002)
   enzyme: tRNA uridine 5-carboxymethylaminomethyl modification enzyme, encoded by tRNA modification GTPase TrmE (MG_008) + tRNA uridine 5-carboxymethylaminomethyl modification enzyme GidA (MG_379); cofactors: flavin adenine dinucleotide, oxidized; located in c
- 5-formyltetrahydrofolate [c] + glycine [c] + 2-thiouridine monophosphate [c] => 5-carboxymethylaminomethyl-2-thiouridine monophosphate [c] + water [c] + 5,6,7,8-Tetrahydrofolate [c] (MG513_MODIFICATION_002)
   enzyme: tRNA uridine 5-carboxymethylaminomethyl modification enzyme, encoded by tRNA modification GTPase TrmE (MG_008) + tRNA uridine 5-carboxymethylaminomethyl modification enzyme GidA (MG_379); cofactors: flavin adenine dinucleotide, oxidized; located in c
- S-Adenosyl-L-methionine [c] + UMP [c] => S-Adenosyl-L-homocysteine [c] + hydrogen ion [c] + 2'-O-methyluridine monophosphate [c] (MGrrnA23S_MODIFICATION_006)
   enzyme: 23S rRNA (uracil-N(2)-)-methyltransferase, encoded by 23S rRNA methyltransferase; U2552 (MG_346); located in c
- 4 ATP [c] + 4 L-Glutamate [c] + 4 water [c] => 4 ADP [c] + 4 hydrogen ion [c] + 4 water [c] + 4 phosphate [c] (MG_166_MONOMER_MODIFICATION_001)
   enzyme: alpha-L-glutamate ligase, encoded by alpha-L-glutamate ligase (MG_012); located in c
- MgPa terminal organelle assembly (MG_191_TerminalOrganelleAssembly_01)
   enzyme: MgPa terminal organelle assembly, encoded by high molecular weight cytadherence accessory protein 1 (MG_312); located in tc
- P65 terminal organelle assembly (MG_217_TerminalOrganelleAssembly_01)
   enzyme: P65 terminal organelle assembly, encoded by P32 adhesin (MG_318); located in tm
- HMW2 terminal organelle assembly (MG_218_TerminalOrganelleAssembly_01)
   enzyme: HMW2 terminal organelle assembly, encoded by high molecular weight cytadherence accessory protein 1 (MG_312); located in tc
- HMW2 terminal organelle assembly (MG_218_TerminalOrganelleAssembly_02)
   enzyme: HMW2 terminal organelle assembly, encoded by high molecular weight cytadherence accessory protein 1 (MG_312); located in tc
- HMW1 terminal organelle assembly (MG_312_TerminalOrganelleAssembly_01)
   enzyme: HMW1 terminal organelle assembly, encoded by high molecular weight cytadherence accessory protein 2 (MG_218); located in tc
- HMW1 terminal organelle assembly (MG_312_TerminalOrganelleAssembly_02)
   enzyme: HMW1 terminal organelle assembly, encoded by high molecular weight cytadherence accessory protein 2 (MG_218); located in tc
- HMW3 terminal organelle assembly (MG_317_TerminalOrganelleAssembly_01)
   enzyme: HMW3 terminal organelle assembly, encoded by high molecular weight cytadherence accessory protein 1 (MG_312); located in tc
- P32 terminal organelle assembly (MG_318_TerminalOrganelleAssembly_01)
   enzyme: P32 terminal organelle assembly, encoded by high molecular weight cytadherence accessory protein 3 (MG_317); located in tc
- P200 terminal organelle assembly (MG_386_TerminalOrganelleAssembly_01)
   enzyme: P200 terminal organelle assembly, encoded by high molecular weight cytadherence accessory protein 1 (MG_312); located in tc
- ATP [c] + water [c] => ADP [c] + hydrogen ion [c] + phosphate [c] (NER_DNAExcision)
   enzyme: DNA excision, encoded by 3-5' helicase (MG_244); located in c
- 2 flavin mononucleotide, reduced [c] + 2 thioredoxin [c] + oxidized ribonucleoside-diphosphate reductase [c] => 2 flavin mononucleotide, oxidized [c] + 2 water [c] + 2 oxidized thioredoxin [c] + ribonucleoside-diphosphate reductase [c] (NrdEF_maintenance)
   enzyme: ribonucleoside-diphosphate reductase maintenance, encoded by ribonucleotide reductase stimulatory protein (MG_230); located in c
